Ethisterone
Homo sapiens, Comparative Toxicogenomics Database, MeSH D005003

Ethisterone results in increased expression of mRNA:
- GREB1, MYBL1, SGK1 (PMID 33405908)

Interactions in context:
- ESR1 protein affects the reaction [Ethisterone results in increased expression of GREB1 mRNA] (PMID 33405908)
- ESR1 protein affects the reaction [Ethisterone results in increased expression of SGK1 mRNA] (PMID 33405908)
- Fulvestrant inhibits the reaction [Ethisterone results in increased expression of GREB1 mRNA] (PMID 33405908)
- Fulvestrant inhibits the reaction [Ethisterone results in increased expression of MYBL1 mRNA] (PMID 33405908)
- Fulvestrant inhibits the reaction [Ethisterone results in increased expression of SGK1 mRNA] (PMID 33405908)
